double stranded RNA-specific editase B
KEGG ortholog K13194
Symbol: ADARB
EC: 3.5.-.-

Diseases
* Neurodevelopmental disorder with microcephaly (H02461)

Functional classification
* KEGG Orthology (KO) > Brite Hierarchies > Protein families: genetic information processing > Spliceosome
* Spliceosome > Other splicing related proteins > Spliceosome associated proteins (SAPs) > RNA binding proteins (RBPs)

Genes in model organisms
* Homo sapiens (human): ADARB1, ADARB2
* Mus musculus (house mouse): Adarb1, Adarb2
* Drosophila melanogaster (fruit fly): Adar
* Rattus norvegicus (rat): Adarb2, Adarb1
* Danio rerio (zebrafish): adarb2, adarb1b, adarb1a

Cross-references
* GO: 0003726

References
* Stefl R et al. Structure and specific RNA binding of ADAR2 double-stranded RNA binding motifs. Structure 14:345-55 (2006) doi:10.1016/j.str.2005.11.013
* Stefl R et al. The solution structure of the ADAR2 dsRBM-RNA complex reveals a sequence-specific readout of the minor groove. Cell 143:225-37 (2010) doi:10.1016/j.cell.2010.09.026
